Mithramycin-Intermediate-I (cpd36543) in ModelSEED biochemistry

formula C34H44N3O17PR2S, charge 0; SMILES *[NH2+][C@@H](COP(=O)([O-])OCC(C)(C)[C@@H](O)C(=O)NCCC(=O)NCCSC(=O)CC(=O)CC(=O)Cc1cc(O)cc(O)c1C(=O)CC(=O)CC(=O)CC(C)=O)C(*)=O

Synonyms: 6-[5-hydroxy-3-oxo-2-(3,5,7-trioxooctanoyl)phenyl]-3,5-dioxohexanoyl-[PKS-acp]

MetaCyc Mithramycin-Intermediate-I

Formed in:
- 3,5,7,9,11,13,15,17,19-nonaoxoicosanoyl-[PKS-acp] <=> H2O + Mithramycin-Intermediate-I (rxn43186)
Consumed in:
- Mithramycin-Intermediate-I <=> 2 H2O + H+ + CPD-14356 (rxn44213)